CENP-O subcomplex
Organism: Mus musculus
Source: CORUM 5.0

Subunits:
- Cenpo
- Cenpp
- Cenpq
- Cenpu